Pathway figure: Proline metabolism pathway
Paper: Metabolic Reprogramming at the Edge of Redox: Connections Between Metabolic Reprogramming and Cancer Redox State. José J. Serrano, et al. Int J Mol Sci. 2025 Jan;26(2). PMC11765076, F5
Text mining of the figure suggests these Homo sapiens genes: ALDH4A1, OAT, PRODH, PEPD

Caption: Proline metabolism pathway. Freely available and retrieved from: https://www.wikipathways.org/instance/WP5026 (accessed on 24 December 2024)
